Putative targets of up-regulated miRNAs in SHH MB CSC enriched pathways, include (A) pathways in cancer, (B) PI3K-Akt pathway, and (C) protein processing in endoplasmic reticulum
Sonic Hedgehog Medulloblastoma Cancer Stem Cells Mirnome and Transcriptome Highlight Novel Functional Networks. Agnese Po, et al. Int J Mol Sci. 2018 Aug;19(8):2326. PMC6121264, F5

Text mining of the figure suggests these Homo sapiens genes: TRAF4, CHUK, PIK3R2, FGFR1, CCND1, MAPK1, RAF1, ITGB1, DDIT4, PTK2, MAPK3, YWHAH, PPP2R1A, GNG12, PPP2CB, HSP90B1, ERP29, MBTPS1, DNAJB11, PDIA3, VCP, SKP1, UBE4B, AMFR, CANX, GANAB, UBQLN1, SEC61A1, NPLOC4, SSR2, SAR1B, SSR3, TXNDC5
